# PTPN5
Organism: Homo sapiens
Modification: dephosphorylation
Protein name: Tyrosine-protein phosphatase non-receptor type 5

Substrates and sites (the sources may list a subunit or partner of the modifying enzyme):
- BAK1: Tyr108 [DEPOD, SIGNOR; PMID 20959805]
- FYN: Tyr420 [DEPOD, SIGNOR; PMID 11983687]
- GRIN2B: Tyr1474 [SIGNOR; PMID 19625523, 20427654]
- MOB1B: Tyr26 [SIGNOR; PMID 28675297]